N-Glucosylnicotinate (cpd01926) in ModelSEED biochemistry

formula C12H15NO7, charge 0, mass 285.0; SMILES O=C([O-])c1ccc[n+]([C@@H]2O[C@H](CO)[C@@H](O)[C@H](O)[C@H]2O)c1; InChIKey CRXJVFIHZPTDKA-KAMPLNKDSA-N

Synonyms: 1-beta-D-glucopyranosylpyridinium-3-carboxylate; N-(beta-D-glucosyl)nicotinate

KEGG C03003; MetaCyc CPD-446; ChEBI 49125

Formed in:
- UDP-glucose + Niacin <=> UDP + N-Glucosylnicotinate (rxn01263, EC 2.4.1.196)
- Niacin + UDP-GLUCOSE <=> UDP + N-Glucosylnicotinate (rxn20275, EC 2.4.1.196)